Target: B3GALT5
Organism: Homo sapiens
Identifier: Q9Y2C3
Protein name: Beta-1,3-galactosyltransferase 5

Regulation collected from pathway and interaction resources:
- HNF1A (Hepatocyte nuclear factor 1-alpha) induces transcription of B3GALT5 [ExTRI, GEREDB, NTNU.Curated; PMID 12855703, 14534330]
- AR (Androgen receptor) regulates transcription of B3GALT5 [HTRIdb; PMID 20610535]
- CDX1 (Homeobox protein CDX-1) induces transcription of B3GALT5 [ExTRI, GEREDB, NTNU.Curated; PMID 12855703]
- CDX2 (Homeobox protein CDX-2) induces transcription of B3GALT5 [ExTRI, GEREDB, NTNU.Curated; PMID 12855703]

Intercellular roles and location: intracellular, transmembrane